ZNF740: innate immunity interactions
Curated in InnateDB. Organism: Homo sapiens.

- APP physically associates with ZNF740 (physical association). protein array, PMID 21832049